MNXR104210: N-acetylglucosamine-6-sulfatase, lysosomal

Reaction: Keratan sulfate I, degradation product 7 + sulfate = Keratan sulfate I, degradation product 6 + H2O
Not balanced or not checked.

The same reaction in each source database:
- BiGG S6TASE11ly (N-acetylglucosamine-6-sulfatase, lysosomal): H+ + Keratan sulfate I, degradation product 7 + Sulfate = H2O H2O + Keratan sulfate I, degradation product 6
